Ortholog: ecdysteroid 2-hydroxylase
KEGG ortholog K10722
Symbol: SAD, CYP315A1
EC: 1.14.-.-

Reactions catalysed
- 2-Deoxyecdysone <=> Ecdysone (R08135)
- 3-Dehydro-2-deoxyecdysone <=> 3-Dehydroecdysone (R08139)

Pathways
- Insect hormone biosynthesis (map00981)
- Metabolic pathways (map01100)

Modules
- Molting hormone biosynthesis, insects, 2,22,25-trideoxyecdysone => ecdysone => 20-hydroxyecdysone (M01013)

Functional classification
- KEGG Orthology (KO) > Brite Hierarchies > Protein families: metabolism > Cytochrome P450
- Cytochrome P450 > Cytochrome P450, animal type > CYP315 family

Genes in model organisms
- Drosophila melanogaster (fruit fly): sad

Cross-references
- GO: 0042768

References
- Warren JT et al. Molecular and biochemical characterization of two P450 enzymes in the ecdysteroidogenic pathway of Drosophila melanogaster. Proc Natl Acad Sci U S A 99:11043-8 (2002) doi:10.1073/pnas.162375799
